notoginsenoside R1
Sus scrofa, Comparative Toxicogenomics Database, MeSH C072936

Notoginsenoside R1 results in decreased expression of protein:
- IL10, IL4 (PMID 25721049)

Effects on cell and tissue processes:
- [deoxynivalenol affects regulation of cellular metabolic process] which results in decreased abundance of notoginsenoside R1, in Intestinal Mucosa, Cell Line (PMID 35307453)
